NMRK2 (integrin beta 1 binding protein 3)
Signalling relations curated in SPIKE. Organism: Homo sapiens.

Interacts with: SAT1 (IP) [PMID 16169070]; CDKN1A (IP) [PMID 16169070]; ST7 (Y2H) [PMID 12809483]